ROCK1 inhibition primes anti-tumor immunity in EGFR-mutant NSCLC by triggering PD-L1 degradation mediated by SMURF2
ROCK1 inhibition primes anti-tumor immunity in EGFR-mutant NSCLC by triggering PD-L1 degradation mediated by SMURF2. Menglin Bai, et al. Mol Cancer. 2026;25(NA). PMC13169767, F8

Schematic model for ROCK1-mediated PD-L1 degradation through the ROCK1/GSK3α/SMURF2 pathway

Possible Homo sapiens genes, matched automatically to the figure's text: EGFR, ROCK1, GSK3A, GZMB, SMURF2
